Organism: Homo sapiens

Ligands in cell-cell communication lists:
IFNG (Interferon gamma): listed by Baccin 2019 (via LIANA), CellCall (via LIANA), CellTalkDB, ConnectomeDB2025, Guide to Pharmacology (via LIANA), HPMR (via LIANA), LRdb, NicheNet v1, NicheNet v2, OmniPath ligrecextra, Pavlicev 2017, Qiao 2014, Ramilowski 2015, connectomeDB2020, iTALK; secreted ligand; literature supported; stimulation; PMID 10811850, 12165521, 10986460, 11250200, 7617032, 12438563, 7514165, 16110316, 7615558, 10860730, 20304997, 16467876, 7673114, 8550631, 23898330, 1396683, 12915721, 15143187, 18591661, 29145629, 16237089, 33961781, 9111318, 18988627, 30814731, 15530433, 8631301, 17145710, 7510216, 23331499
CD93 (Complement component C1q receptor): listed by CellPhoneDB v5, ICELLNET v2; ligand-receptor; Cytokine: type 2; PMID 35922511
LILRB2 (Leukocyte immunoglobulin-like receptor subfamily B member 2): listed by Cellinker (via LIANA), NicheNet v2
SIGLEC14 (Sialic acid-binding Ig-like lectin 14): listed by Cellinker (via LIANA), NicheNet v2
SIGLEC5 (Sialic acid-binding Ig-like lectin 5): listed by Cellinker (via LIANA), NicheNet v2
SIGLEC9 (Sialic acid-binding Ig-like lectin 9): listed by Cellinker (via LIANA), NicheNet v2
ADP: listed by MetaLinksDB; metabolite inhibition; score 900
Adenosine triphosphate: listed by MetaLinksDB; metabolite inhibition; score 900
CD33 (Myeloid cell surface antigen CD33): listed by Cellinker (via LIANA)
Chloride ion: listed by MetaLinksDB; metabolite binding; score 800
LILRA1 (Leukocyte immunoglobulin-like receptor subfamily A member 1): listed by Cellinker (via LIANA)

Receptor: IFNGR1
Protein name: Interferon gamma receptor 1